# The Mucin13 (Muc13) Family (TC 9.B.452)

Transporter Classification Database family. Class 9: Incompletely Characterized Transport Systems; subclass 9.B: Putative transport proteins. 5 transport systems.

9.B.452.1.1  Mucin-13 (Mucin13, MUC13, TMGP, DRCC1. RECC) of 512 aas and two TMSs, one N-terminal, and one at residues 420 - 440, near the C-terminus of the protein. It is an epithelial and hemopoietic transmembrane mucin that may play a role in cell signaling.
Example: MUC13 of Homo sapiens
Protein: MUC13 (Q9H3R2) - Mucin-13 - Homo sapiens (Human) - 1 TMS - Cell membrane / Single-pass type I membrane protein

9.B.452.1.2  Mucin-5AC isoform X3 of 658 aas and 2 TMSs, one N-terminal and one near the C-terminus.
Example: Muc5AC of Kryptolebias marmoratus
Protein: XP_037834803.1 - mucin-5AC isoform X3 - Kryptolebias marmoratus - 1 TMS

9.B.452.1.3  Uncharacterized protein of 461 aas and 2 TMSs, one N-terminal and one near the C-terminus.
Example: UP of Dallia pectoralis (Alaska blackfish)
Protein: KAJ7992265.1 - hypothetical protein DPEC_G00276720 - Dallia pectoralis - 1 TMS

9.B.452.1.4  Protein HEG isoform X1 of 1239 aas and 2 TMSs, one N-terminal and one near the C-terminus.
Example: HEG, isoform X1 of Oncorhynchus kisutch
Protein: XP_020357351.2 - protein HEG isoform X1 - Oncorhynchus kisutch - 3 TMS

9.B.452.1.5  
Protein: MUC1 (P15941) - Mucin-1 - Homo sapiens (Human)